Overall signaling cascades, including the TGF-beta SMAD cascade (reproduced with permission of Reactome Pathway, Fabregat et al
CD36 and CD97 in Pancreatic Cancer versus Other Malignancies. Cristiana Tanase, et al. Int J Mol Sci. 2020 Aug;21(16):5656. PMC7460590, F2

Overall signaling cascades, including the TGF-beta SMAD cascade (reproduced with permission of Reactome Pathway, Fabregat et al. []).

Automatic matches of the figure's words to Homo sapiens gene names (unchecked): RHO, MTOR, EPO
Automatic matches of the figure's words to Mus musculus gene names (unchecked): ras, Rho, Mtor, Epo
